MNXR118274: glycerol-3-phosphate 2-O-acyltransferase

Reaction: 2-C22:0-DCA-LPA (MNXM114585) + CoA (MNXM727276) = 22-carboxy-docosanoyl-CoA (MNXM114655) + sn-glycerol 3-phosphate (MNXM66)
Mass and charge balanced.
EC numbers: 2.3.1.198 (glycerol-3-phosphate 2-O-acyltransferase)

The same reaction in each source database:
- MetaCyc RXN-13734: 22-carboxy-docosanoyl-CoA + sn-glycerol 3-phosphate => coenzyme A + 2-C22:0-DCA-LPA
- ModelSEED rxn41621: Glycerol-3-phosphate + 22-carboxy-docosanoyl-CoA = CoA + 1-lyso-2-C22:0-alpha,omega-dicaboxyl-phosphatidic acid
